MNXR162721: Sphingomyelin synthase

Reaction: N-(tetracosanoyl)-sphing-4-enine (MNXM1092734) + Phosphatidyl choline(plasmodium,C18:1,C18:1) (MNXM1093830) = Diacylglycerol(plasmodium,C18:1,C18:1) (MNXM1092775) + N-(tetracosanoyl)-sphing-4-enine-1-phosphocholine (MNXM1094130)
Not balanced or not checked.
Compounds:
- N-(tetracosanoyl)-sphing-4-enine (MNXM1092734; biggM:crm_pf_18_1_24_0)
- Phosphatidyl choline(plasmodium,C18:1,C18:1) (MNXM1093830; biggM:pchol_pf_18_1_18_1)
- Diacylglycerol(plasmodium,C18:1,C18:1) (MNXM1092775; biggM:dag_pf_18_1_18_1)
- N-(tetracosanoyl)-sphing-4-enine-1-phosphocholine (MNXM1094130; biggM:sphymyln_pf_18_1_24_0)

The same reaction in each source database:
- BiGG SMSg_18_1_24_0_pchol_18_1_18_1 (Sphingomyelin synthase): N-(tetracosanoyl)-sphing-4-enine-1-phosphocholine + Diacylglycerol(plasmodium,C18:1,C18:1) = N-(tetracosanoyl)-sphing-4-enine + Phosphatidyl choline(plasmodium,C18:1,C18:1)
